Organism: Babesia bovis T2Bo
Source: Library of Apicomplexan Metabolic Pathways (LAMP)

Enzymes:
- Glutamate dehydrogenase (NAD-specific); EC Number: 1.4.1.2; Gene id: BBOV_III009680
- Glutamate dehydrogenase (NADP-specific); EC Number: 1.4.1.4; Gene id: BBOV_IV010390
- Nitrate reductase; EC Number: 1.7.1.3; Gene id: BBOV_II005800
- Nitrite reductase; EC Number: 1.7.1.4; Gene id: BBOV_III001680
- Carbamoyl-phosphate synthase; EC Number: 6.3.4.16; Gene id: BBOV_III003590
- Nitrite transporter; EC Number: none; Gene id: BBOV_I000410

Pathway name: Nitrogen metabolism

Nitrogen metabolism pathway is a metabolic capability which is same in Toxoplasma gondii and Plasmodium falciparum. This shows the utilisation of nitrate and nitrite from host as source of nitrogen and the de novo synthesis of non essential amino acids glutamate and glutamine from it. The nitrogen metabolism pathway of Piroplasma species possess the capability to utilise nitrites and nitrates to produce glutamate and carbamoyl phosphate. The de novo synthesis of glutamine is absent in these species

Sources and fates of metabolites:
- substrate Nitrate, from Host
- product Carbamoylphosphate, used in Pyrimidine metabolism
- substrate Nitrite, from Host
- product L-Glutamate, used in Glutamate metabolism
